Schematic drawing showing the effects of IGF-1 and ALC on prepubertal Kp synthesis and release
Regulation of Kisspeptin Synthesis and Release in the Preoptic/Anterior Hypothalamic Region of Prepubertal Female Rats: Actions of IGF-1 and Alcohol. Jill K. Hiney, et al. Alcohol Clin Exp Res. ;42(1):61-68. PMC5750128, F7

Schematic drawing showing the effects of IGF-1 and ALC on prepubertal Kp synthesis and release. A) IGF-1 activates the IGF-1R/IRS-1 complex, which subsequently initiates critical phosphorylations within the Akt mediated pathway to mTOR; hence resulting in increased Kp synthesis and release. B) ALC blocks the activation of IGF-1R/IRS-1 complex by inhibiting the phosphorylation of IRS-1resulting in the inhibition of key downstream phosphorylations within the Akt pathway to mTOR, thus suppressing Kp synthesis and release. IGF-1, Insulin-like growth factor 1; IGF-1R; insulin-like growth factor receptor 1; IRS-1, insulin receptor substrate 1; Kp, kisspeptin; mTOR, mammalian target of rapamycin; phosphorylated site, p; ras homologue enriched in brain, Rheb; TSC1, tuberous sclerosis complex 2.

Possible Homo sapiens genes, matched automatically to the figure's text: IGF1, IGF1R, RS1, TSC2, RHEB, MTOR, IRS1
